MNXR206622: reaction in the MetaNetX namespace

Reaction: (2S,6R,10R)-trimethyl-2E-hendecenoyl-CoA (MNXM1560421) + H2O (WATER) = 3(R)-hydroxy-(2S,6R,10)-trimethyl-hendecanoyl-CoA (MNXM1560423)
Mass and charge balanced.
Compounds:
- (2S,6R,10R)-trimethyl-2E-hendecenoyl-CoA (MNXM1560421; vmhM:CE5941), C35H56N7O17P3S, charge -4, SMILES C/C(=C\CC[C@@H](C)CCCC(C)C)C(=O)SCCN=C([O-])CCN=C([O-])C(O)C(C)(C)COP(=O)(O)OP(=O)(O)OC[C@H]1O[C@@H](N2C=NC3=C(N)N=CN=C32)[C@@H](O)[C@H]1OP(=O)([O-])[O-]
- H2O (WATER; mnx:WATER), H2O, charge 0, SMILES [H]O[H]
- 3(R)-hydroxy-(2S,6R,10)-trimethyl-hendecanoyl-CoA (MNXM1560423; vmhM:CE5943), C35H58N7O18P3S, charge -4, SMILES CC(C)CCCC(C)CCC(O)C(C)C(=O)SCCN=C([O-])CCN=C([O-])C(O)C(C)(C)COP(=O)(O)OP(=O)(O)OCC1OC(N2C=NC3=C(N)N=CN=C32)C(O)C1OP(=O)([O-])[O-]

The same reaction in each source database:
- VMH RE3092X: Water + (2S,6R,10R)-trimethyl-2E-hendecenoyl-CoA => 3(R)-hydroxy-(2S,6R,10)-trimethyl-hendecanoyl-CoA
